Organism: Pseudomonas aeruginosa PAO1
Location: Unknown
General function: negative regulation of protein secretion

Gene Ontology:
Process: negative regulation of protein secretion

Protein: regulator in type III secretion (pcrG, PA1705)